Class: transporter

Ligands:
Approved drug: fenoprofen (inhibitor, inhibition, non-selective; pIC50 4.6; human; PMID 16729224)
Approved drug: ibuprofen (inhibitor, inhibition, non-selective; pIC50 4.2; human; PMID 16729224)
Approved drug: ketoprofen (inhibitor, inhibition, non-selective; pIC50 3.9; human; PMID 16729224)

Target: SMCT1
Family: Sodium iodide symporter, sodium-dependent multivitamin transporter and sodium-coupled monocarboxylate transporters
Genes: human SLC5A8; mouse Slc5a8; rat Slc5a8